# C1c-C2b:C6a-*:C1b+N1c-C1b+N2b; N1c-N2b:O1b-*:C1c+O1b-C2b+O1b
KEGG reaction class RC01936 (atom-type changes at the reaction centre, the different atoms and the matched atoms)

[Substrate-product pairs]
- Indole-3-acetaldehyde oxime / N,N-Dihydroxy-L-tryptophan
- (E)-Phenylacetaldoxime / N,N-Dihydroxy-L-phenylalanine
- omega-(Methylthio)-(E)-alkanal oxime / L-N,N-Dihydroxypolyhomomethionine

[Reactions]
- N,N-Dihydroxy-L-phenylalanine <=> (E)-Phenylacetaldoxime + CO2 + H2O (R09581)
- N,N-Dihydroxy-L-tryptophan <=> Indole-3-acetaldehyde oxime + CO2 + H2O (R09585)
- L-N,N-Dihydroxypolyhomomethionine <=> omega-(Methylthio)-(E)-alkanal oxime + CO2 + H2O (R11649)

[Pathways]
- Cyanoamino acid metabolism (rn00460)
- Metabolic pathways (rn01100)
- Biosynthesis of secondary metabolites (rn01110)

[Orthologs]
- phenylalanine N-monooxygenase [EC:1.14.14.40] (K12153)
